TMEM192 (Homo sapiens): relations recorded in Comparative Toxicogenomics Database
Pathway Commons computed the links between genes from records about chemicals. Many just mean that two genes share a chemical or a treatment in the cited papers.

TMEM192 has its expression controlled by PIK3CA [PMID 20453058].
TMEM192 is affected by 2-palmitoylglycerol [PMID 37199045]; FR900359 [PMID 37730182]; butanal [PMID 26079696]; cyclosporin A [PMID 20106945, 25562108]; doxorubicin [PMID 29803840]; ivermectin [PMID 32959892]; paracetamol [PMID 29067470]; perfluorooctanoic acid [PMID 26879310]; quercetin [PMID 21632981]; sulforaphane [PMID 31838189]; sunitinib [PMID 31533062]; temozolomide [PMID 31758290].